Regulon: NagC regulon
Species: Citrobacter koseri ATCC BAA-895
Database: RegPrecise 3
Biological process: N-acetylglucosamine utilization
Effector: N-acetylglucosamine-6-phosphate
Regulator family: ROK
Regulator locus tag: CKO_02488
Regulog: NagC - Enterobacteriales
Regulator type: Transcription factor
Regulation mode: repressor (activator)
Size: 16 genes in 5 operons
Method: comparative genomics reconstruction; positions are relative to the first gene's start codon

Regulated operons:
- nagE. Site: TTTAATTTGCGATACGAATTAAT at -151 (score 6). Genes: nagE (CKO_02485): PTS system, N-acetylglucosamine-specific IIABC component.
- nagB-nagA-nagC-nagD. Sites: ATTAATTCGTATCGCAAATTAAA at -215 (score 6); CTTATTTTATCATTCAAAAAATC at -121 (score 4.6). Genes: nagB (CKO_02486): Glucosamine-6-phosphate deaminase (EC 3.5.99.6); nagA (CKO_02487): N-acetylglucosamine-6-phosphate deacetylase (EC 3.5.1.25); nagC (CKO_02488): N-acetylglucosamine-6P-responsive transcriptional repressor NagC, ROK family; nagD (CKO_02489): Phosphatase NagD predicted to act in N-acetylglucosamine utilization subsystem.
- manX-manY-manZ. Site: TTTTTTTCGCTATCTAAAATAAT at -139 (score 5.4). Genes: manX (CKO_01161): PTS system, mannose-specific IIAB component; manY (CKO_01160): PTS system, mannose-specific IIc component; manZ (CKO_01159): PTS system, mannose-specific IID component.
- chbB-chbC-chbA-chbR-chbF-chbG. Site: CTTATTTATTGTCGCGAAATATT at -217 (score 5.1). Genes: chbB (CKO_01763): PTS system, chitobiose-specific IIB component (EC 2.7.1.69); chbC (CKO_01762): PTS system, chitobiose-specific IIC component (EC 2.7.1.69); chbA (CKO_01761): N,N'-diacetylchitobiose-specific PTS system, EIIA component; chbR (CKO_01760): Chitobiose-specific regulator ChbR, AraC family; chbF (CKO_01759): Chitobiose-specific 6-phospho-beta-glucosidase ChbF (EC 3.2.1.86); chbG (CKO_01758): Cellobiose phosphotransferase system YdjC-like protein.
- glmU-glmS. Site: CTTTATTCATGGGTCAAAAAAAT at -233 (score 4.8). Genes: glmU (CKO_00067): N-acetylglucosamine-1-phosphate uridyltransferase (EC 2.7.7.23) / Glucosamine-1-phosphate N-acetyltransferase (EC 2.3.1.157); glmS (CKO_00066): Glucosamine--fructose-6-phosphate aminotransferase [isomerizing] (EC 2.6.1.16).
